Pathway: dTTP biosynthesis
Organism: Cereibacter sphaeroides (strain ATCC 17025 / ATH 2.4.3) (Rhodobacter sphaeroides)

Class: Pyrimidine metabolism

Member: Thymidylate synthase, gene thyA (Rsph17025_0846), UniProt A4WQT6, EC 2.1.1.45
  dUMP + (6R)-5,10-methylene-5,6,7,8-tetrahydrofolate = 7,8-dihydrofolate + dTMP [RHEA:12104]
  Location: Cytoplasm
  Function: Catalyzes the reductive methylation of 2'-deoxyuridine-5'-monophosphate (dUMP) to 2'-deoxythymidine-5'-monophosphate (dTMP) while utilizing 5,10-methylenetetrahydrofolate (mTHF) as the methyl donor and reductant in the reaction, yielding dihydrofolate (DHF) as a by-product. This enzymatic reaction provides an intracellular de novo source of dTMP, an essential precursor for DNA biosynthesis.
  Evidence for the pathway: by sequence model
